Fluorides (part 1 of 2)
Mus musculus, Comparative Toxicogenomics Database, MeSH D005459

Fluorides results in increased expression of mRNA:
- Ifng, Ikbkb, Il10, Il1b, Il6, Myd88, Rela, Tgfb1, Tlr2, Tlr4, Tnf, Traf6 (PMID 37269894)
- Nfkbia (PMID 38676876)
- Tesk1 (PMID 37269891)

Fluorides results in decreased expression of protein:
- Grin2b, Slc1a2, Slc7a11 (PMID 37482551)
- Atf4, Tfam (PMID 38676876)
- Nfkbia (PMID 37269894)

Fluorides results in decreased expression of mRNA:
- Atp6v0d2, Ctsk, Dcstamp, Mmp9, Nfatc1, Src (PMID 22610969)

Fluorides results in increased expression of protein:
- Ikbkb, Tlr2, Tlr4 (PMID 37269894)
- Gfap (PMID 38676876)
- Grin2a (PMID 37482551)

Fluorides analog results in increased expression of mRNA:
- Bglap, Col1a1 (PMID 20634111)

Fluorides analog results in increased activity of protein:
- Alpl (PMID 20634111)

Fluorides results in increased activity of protein:
- Gpt (PMID 38676876)

Interactions in context:
- ACAD8 protein affects the metabolism of and affects the susceptibility to Fluorides (PMID 23308176)
- ACADS protein affects the metabolism of and affects the susceptibility to Fluorides (PMID 23308176)
- ACOX1 protein affects the metabolism of and affects the susceptibility to Fluorides (PMID 23308176)
- APCS protein affects the metabolism of and affects the susceptibility to Fluorides (PMID 23308176)
- AS3MT protein affects the metabolism of and affects the susceptibility to Fluorides (PMID 23308176)
- [Arsenic co-treated with Fluorides] results in increased expression of ATF4 protein (PMID 38676876)
- [Sodium Fluoride results in increased abundance of Fluorides] which results in decreased expression of ATP6 mRNA (PMID 34780879)
- [sodium arsenite results in increased abundance of Arsenic] promotes the reaction [[Sodium Fluoride results in increased abundance of Fluorides] which results in increased expression of BAX mRNA] (PMID 35714946)
- [Sodium Fluoride results in increased abundance of Fluorides] promotes the reaction [[sodium arsenite results in increased abundance of Arsenic] which results in increased expression of BAX mRNA] (PMID 35714946)
- [Sodium Fluoride results in increased abundance of Fluorides] which results in increased expression of BAX mRNA (PMID 35714946)
- [sodium arsenite results in increased abundance of Arsenic] promotes the reaction [[Sodium Fluoride results in increased abundance of Fluorides] which results in decreased expression of BCL2 mRNA] (PMID 35714946)
- [Sodium Fluoride results in increased abundance of Fluorides] promotes the reaction [[sodium arsenite results in increased abundance of Arsenic] which results in decreased expression of BCL2 mRNA] (PMID 35714946)
- [Sodium Fluoride results in increased abundance of Fluorides] which results in decreased expression of BCL2 mRNA (PMID 35714946)
- BEST1 protein results in increased transport of Fluorides (PMID 19828819)
- PAR-1-activating peptide promotes the reaction [BEST1 protein results in increased transport of Fluorides] (PMID 19828819)
- BLVRA protein affects the metabolism of and affects the susceptibility to Fluorides (PMID 23308176)
- [sodium arsenite results in increased abundance of Arsenic] promotes the reaction [[Sodium Fluoride results in increased abundance of Fluorides] which results in increased expression of CASP3 mRNA] (PMID 35714946)
- [Sodium Fluoride results in increased abundance of Fluorides] promotes the reaction [[sodium arsenite results in increased abundance of Arsenic] which results in increased expression of CASP3 mRNA] (PMID 35714946)
- [Sodium Fluoride results in increased abundance of Fluorides] which results in increased expression of CASP3 mRNA (PMID 35714946)
- [sodium arsenite results in increased abundance of Arsenic] promotes the reaction [[Sodium Fluoride results in increased abundance of Fluorides] which results in decreased activity of CAT protein] (PMID 35714946)
- [Sodium Fluoride results in increased abundance of Fluorides] promotes the reaction [[sodium arsenite results in increased abundance of Arsenic] which results in decreased activity of CAT protein] (PMID 35714946)
- [Sodium Fluoride results in increased abundance of Fluorides] which results in decreased activity of CAT protein (PMID 35714946)
- [Arsenic co-treated with Fluorides] results in increased activity of CBS protein (PMID 38676876)
- COL1A2 protein affects the abundance of Fluorides (PMID 10913914)
- [Sodium Fluoride results in increased abundance of Fluorides] which results in decreased expression of COX1 mRNA (PMID 34780879)
- [Arsenic co-treated with Fluorides] results in decreased expression of COX2 protein (PMID 38676876)
- CRYM protein affects the metabolism of and affects the susceptibility to Fluorides (PMID 23308176)
- CTH protein affects the metabolism of and affects the susceptibility to Fluorides (PMID 23308176)
- [Sodium Fluoride results in increased abundance of Fluorides] which results in decreased expression of CYTB mRNA (PMID 34780879)
- [Sodium Fluoride results in increased abundance of Fluorides] which results in increased acetylation of FOXO3 protein (PMID 34780879)
- [Arsenic co-treated with Fluorides] results in increased expression of GFAP protein (PMID 38676876)
- [Arsenic co-treated with Fluorides] results in decreased activity of GPT protein (PMID 37482551)
- [Arsenic co-treated with Fluorides] results in increased activity of GPT protein (PMID 38676876)
- [Arsenic co-treated with Fluorides] results in decreased expression of GRIA1 protein (PMID 37482551)
- [Sodium Fluoride results in increased abundance of Fluorides] which results in decreased expression of GRIA2 mRNA (PMID 29187078)
- [Arsenic co-treated with Fluorides] results in increased expression of GRIN2A protein (PMID 37482551)
- [Sodium Fluoride results in increased abundance of Fluorides] which results in decreased expression of GRIN2A mRNA (PMID 29187078)
- [Arsenic co-treated with Fluorides] results in decreased expression of GRIN2B protein (PMID 37482551)
- [Sodium Fluoride results in increased abundance of Fluorides] which results in decreased expression of GRIN2B mRNA (PMID 29187078)
- [Sodium Fluoride results in increased abundance of Fluorides] which results in decreased expression of GRM2 mRNA (PMID 29187078)
- HMGCS1 protein affects the metabolism of and affects the susceptibility to Fluorides (PMID 23308176)
- [Sodium Fluoride results in increased abundance of Fluorides] which results in decreased activity of IDH2 protein (PMID 34780879)
- Fatty Acids, Volatile inhibits the reaction [Fluorides results in increased expression of IFNG mRNA] (PMID 37269894)
- [Gentamicins co-treated with Vancomycin co-treated with Cefoxitin co-treated with Metronidazole] inhibits the reaction [Fluorides results in increased expression of IFNG mRNA] (PMID 37269894)
- [Sodium Acetate co-treated with Butyric Acid co-treated with sodium propionate] inhibits the reaction [Fluorides results in increased expression of IFNG mRNA] (PMID 37269894)
- Fatty Acids, Volatile inhibits the reaction [Fluorides results in increased expression of IKBKB mRNA] (PMID 37269894)
- Fatty Acids, Volatile inhibits the reaction [Fluorides results in increased expression of IKBKB protein] (PMID 37269894)
- [Gentamicins co-treated with Vancomycin co-treated with Cefoxitin co-treated with Metronidazole] inhibits the reaction [Fluorides results in increased expression of IKBKB mRNA] (PMID 37269894)
- [Sodium Acetate co-treated with Butyric Acid co-treated with sodium propionate] inhibits the reaction [Fluorides results in increased expression of IKBKB mRNA] (PMID 37269894)
- [Sodium Acetate co-treated with Butyric Acid co-treated with sodium propionate] inhibits the reaction [Fluorides results in increased expression of IKBKB protein] (PMID 37269894)
- [Gentamicins co-treated with Vancomycin co-treated with Cefoxitin co-treated with Metronidazole] inhibits the reaction [Fluorides results in increased expression of IL10 mRNA] (PMID 37269894)
- IL17A protein affects the reaction [[Melatonin co-treated with Fluorides] results in increased expression of IL10 mRNA] (PMID 37269891)
- [Melatonin co-treated with Fluorides] results in increased expression of IL10 mRNA (PMID 37269891)
- IL17A protein affects the susceptibility to Fluorides (PMID 37269891)
- [Gentamicins co-treated with Vancomycin co-treated with Cefoxitin co-treated with Metronidazole] inhibits the reaction [Fluorides results in increased expression of IL1B mRNA] (PMID 37269894)
- Fatty Acids, Volatile inhibits the reaction [Fluorides results in increased expression of IL6 mRNA] (PMID 37269894)
- [Gentamicins co-treated with Vancomycin co-treated with Cefoxitin co-treated with Metronidazole] inhibits the reaction [Fluorides results in increased expression of IL6 mRNA] (PMID 37269894)
- [Sodium Acetate co-treated with Butyric Acid co-treated with sodium propionate] inhibits the reaction [Fluorides results in increased expression of IL6 mRNA] (PMID 37269894)
- LDHD protein affects the metabolism of and affects the susceptibility to Fluorides (PMID 23308176)
- Fatty Acids, Volatile inhibits the reaction [Fluorides results in increased expression of MYD88 mRNA] (PMID 37269894)
- [Gentamicins co-treated with Vancomycin co-treated with Cefoxitin co-treated with Metronidazole] inhibits the reaction [Fluorides results in increased expression of MYD88 mRNA] (PMID 37269894)
- [Sodium Acetate co-treated with Butyric Acid co-treated with sodium propionate] inhibits the reaction [Fluorides results in increased expression of MYD88 mRNA] (PMID 37269894)
- [Sodium Fluoride results in increased abundance of Fluorides] which results in decreased expression of ND2 mRNA (PMID 34780879)
- [Sodium Fluoride results in increased abundance of Fluorides] which results in decreased expression of ND5 mRNA (PMID 34780879)
- [Arsenic co-treated with Fluorides] results in increased expression of NFKBIA mRNA (PMID 38676876)
- Fatty Acids, Volatile inhibits the reaction [Fluorides results in increased expression of NFKBIA protein] (PMID 37269894)
- [Sodium Acetate co-treated with Butyric Acid co-treated with sodium propionate] inhibits the reaction [Fluorides results in decreased expression of NFKBIA protein] (PMID 37269894)
- PBLD2 protein affects the metabolism of and affects the susceptibility to Fluorides (PMID 23308176)
- QPRT protein affects the metabolism of and affects the susceptibility to Fluorides (PMID 23308176)
- Fatty Acids, Volatile inhibits the reaction [Fluorides results in increased expression of and results in increased phosphorylation of RELA protein] (PMID 37269894)
- Fatty Acids, Volatile inhibits the reaction [Fluorides results in increased expression of RELA mRNA] (PMID 37269894)
- Fluorides results in increased expression of and results in increased phosphorylation of RELA protein (PMID 37269894)
- [Gentamicins co-treated with Vancomycin co-treated with Cefoxitin co-treated with Metronidazole] inhibits the reaction [Fluorides results in increased expression of RELA mRNA] (PMID 37269894)
- [Sodium Acetate co-treated with Butyric Acid co-treated with sodium propionate] inhibits the reaction [Fluorides results in increased expression of and results in increased phosphorylation of RELA protein] (PMID 37269894)
- [Sodium Acetate co-treated with Butyric Acid co-treated with sodium propionate] inhibits the reaction [Fluorides results in increased expression of RELA mRNA] (PMID 37269894)
- [Sodium Fluoride results in increased abundance of Fluorides] which results in decreased expression of SIRT3 protein (PMID 34780879)
- [Arsenic co-treated with Fluorides] results in decreased expression of SLC1A2 protein (PMID 37482551)
- [Arsenic co-treated with Fluorides] results in increased expression of SLC1A4 protein (PMID 38676876)
- [Arsenic co-treated with Fluorides] results in decreased expression of SLC7A11 protein (PMID 37482551)
- SNX5 protein affects the metabolism of and affects the susceptibility to Fluorides (PMID 23308176)
- [Sodium Fluoride results in increased abundance of Fluorides] which results in decreased activity of and results in increased acetylation of SOD2 protein (PMID 34780879)
- TALDO1 protein affects the metabolism of and affects the susceptibility to Fluorides (PMID 23308176)
- [Arsenic co-treated with Fluorides] results in decreased expression of TFAM protein (PMID 38676876)
- Fatty Acids, Volatile inhibits the reaction [Fluorides results in increased expression of TGFB1 mRNA] (PMID 37269894)
- [Gentamicins co-treated with Vancomycin co-treated with Cefoxitin co-treated with Metronidazole] inhibits the reaction [Fluorides results in increased expression of TGFB1 mRNA] (PMID 37269894)
- [Sodium Acetate co-treated with Butyric Acid co-treated with sodium propionate] inhibits the reaction [Fluorides results in increased expression of TGFB1 mRNA] (PMID 37269894)
- Fatty Acids, Volatile inhibits the reaction [Fluorides results in increased expression of TLR2 mRNA] (PMID 37269894)
- Fatty Acids, Volatile inhibits the reaction [Fluorides results in increased expression of TLR2 protein] (PMID 37269894)
- [Gentamicins co-treated with Vancomycin co-treated with Cefoxitin co-treated with Metronidazole] inhibits the reaction [Fluorides results in increased expression of TLR2 mRNA] (PMID 37269894)
- [Sodium Acetate co-treated with Butyric Acid co-treated with sodium propionate] inhibits the reaction [Fluorides results in increased expression of TLR2 mRNA] (PMID 37269894)
- [Sodium Acetate co-treated with Butyric Acid co-treated with sodium propionate] inhibits the reaction [Fluorides results in increased expression of TLR2 protein] (PMID 37269894)
- Fatty Acids, Volatile inhibits the reaction [Fluorides results in increased expression of TLR4 mRNA] (PMID 37269894)
- Fatty Acids, Volatile inhibits the reaction [Fluorides results in increased expression of TLR4 protein] (PMID 37269894)
- [Sodium Acetate co-treated with Butyric Acid co-treated with sodium propionate] inhibits the reaction [Fluorides results in increased expression of TLR4 mRNA] (PMID 37269894)
- [Sodium Acetate co-treated with Butyric Acid co-treated with sodium propionate] inhibits the reaction [Fluorides results in increased expression of TLR4 protein] (PMID 37269894)
- Fatty Acids, Volatile inhibits the reaction [Fluorides results in increased expression of TNF mRNA] (PMID 37269894)
- [Gentamicins co-treated with Vancomycin co-treated with Cefoxitin co-treated with Metronidazole] inhibits the reaction [Fluorides results in increased expression of TNF mRNA] (PMID 37269894)
- [Sodium Acetate co-treated with Butyric Acid co-treated with sodium propionate] inhibits the reaction [Fluorides results in increased expression of TNF mRNA] (PMID 37269894)
- [Gentamicins co-treated with Vancomycin co-treated with Cefoxitin co-treated with Metronidazole] inhibits the reaction [Fluorides results in increased expression of TRAF6 mRNA] (PMID 37269894)
- [Arsenic co-treated with Fluorides] results in increased expression of TRP53 protein (PMID 38676876)
- [sodium arsenite results in increased abundance of Arsenic] promotes the reaction [[Sodium Fluoride results in increased abundance of Fluorides] which results in increased expression of TRP53 mRNA] (PMID 35714946)
- [Sodium Fluoride results in increased abundance of Fluorides] promotes the reaction [[sodium arsenite results in increased abundance of Arsenic] which results in increased expression of TRP53 mRNA] (PMID 35714946)
- [Sodium Fluoride results in increased abundance of Fluorides] which results in increased expression of TRP53 mRNA (PMID 35714946)

Effects on cell and tissue processes:
- [sodium arsenite results in increased abundance of Arsenic] promotes the reaction [[Sodium Fluoride results in increased abundance of Fluorides] which results in increased apoptotic process], in Leydig Cells, Cell Line (PMID 35714946)
- [sodium arsenite results in increased abundance of Arsenic] promotes the reaction [[Sodium Fluoride results in increased abundance of Fluorides] which results in increased apoptotic process], in Sertoli Cells, Cell Line (PMID 35714946)
